Protein: IL6ST (interleukin 6 cytokine family signal transducer)
Species: Homo sapiens
Database: PhosphoSitePlus regulatory sites
Protein type: Membrane protein, integral; Receptor, cytokine
UniProt: P40189

Modified sites with a known effect (8):
- Y759 phosphorylation: NTSSTVQySTVVHSG | function: activity, induced; molecular association, regulation; activity, inhibited; phosphorylation | process: cell differentiation, altered; signaling pathway regulation; transcription, altered | protein binding: SOCS3 (induced); SHP-2 (induced) | note: induces ERK phosphorylation and signaling; Mutation of gp130 Y759F removes transcriptional inhibition (through removing SOCS3 binding site).  SOCS3's effect through OSMR is tyrosine phosphorylation-independent. | PMID 10661409; 10764798; 10777583; 10800945; 10829066; 10946280; 16459330; 25078695; 9632795
- Y767 phosphorylation: STVVHSGyRHQVPSV | process: cell cycle regulation; transcription, altered | PMID 10623831
- S782 phosphorylation: QVFSRSEsTQPLLDS | function: receptor internalization, induced; protein degradation; receptor internalization, altered | process: transcription, inhibited; signaling pathway regulation | PMID 10811661; 15786731; 22306348
- Y814 phosphorylation: GILPRQQyFKQNCSQ | process: cell cycle regulation; transcription, altered | PMID 10623831
- K849 ubiquitylation: EEDFVRLkQQISDHI | function: receptor internalization, induced; protein degradation | process: transcription, inhibited | note: In IL6R K401R and gp130 K849R mutants, IL-6-induced transcription of downstream genes compared to wild-type receptors. | PMID 34785732
- T890 phosphorylation: GQVERFEtVGMEAAT | function: molecular association, regulation | PMID 12361954
- Y905 phosphorylation: DEGMPKSyLPQTVRQ | process: cell cycle regulation; transcription, altered | PMID 10623831
- Y915 phosphorylation: QTVRQGGyMPQ____ | process: cell cycle regulation; transcription, altered | PMID 10623831
